A KEGG ortholog group

## Pathways
* Oxidative phosphorylation (map00190)
* Metabolic pathways (map01100)
* Two-component system (map02020)
* Cardiac muscle contraction (map04260)
* Thermogenesis (map04714)
* Non-alcoholic fatty liver disease (map04932)
* Alzheimer disease (map05010)
* Parkinson disease (map05012)
* Amyotrophic lateral sclerosis (map05014)
* Huntington disease (map05016)
* Prion disease (map05020)
* Pathways of neurodegeneration - multiple diseases (map05022)
* Chemical carcinogenesis - reactive oxygen species (map05208)
* Diabetic cardiomyopathy (map05415)

## Modules
* Cytochrome bc1 complex respiratory unit (M00151)
* Cytochrome bc1 complex (M00152)

## Diseases
* Mitochondrial complex III deficiency (H02086)

This ortholog is ubiquinol-cytochrome c reductase cytochrome c1 subunit.
KEGG ortholog K00413
Symbol: CYC1, CYT1, petC

## Genes in model organisms
* Homo sapiens (human): CYC1
* Mus musculus (house mouse): Cyc1
* Drosophila melanogaster (fruit fly): Cyt-c1L, Cyt-c1
* Caenorhabditis elegans (nematode): cyc-1
* Saccharomyces cerevisiae (budding yeast): CYT1
* Arabidopsis thaliana (thale cress): AT3G27240, AT5G40810
* Rattus norvegicus (rat): Cyc1
* Danio rerio (zebrafish): cyc1
* Schizosaccharomyces pombe (fission yeast): cyt1
* Oryza sativa japonica (Japanese rice): 4326795, 4338350
* Pseudomonas aeruginosa PAO1: PA4429

## Cross-references
* COG: COG2857

## References
* Nishikimi M et al. Nucleotide sequence of a cDNA encoding the precursor to human cytochrome c1. Nucleic Acids Res 16:3577 (1988) PMID:2836796
